# probable two-component response regulator (PA0034)

Organism: Pseudomonas aeruginosa PAO1
Location: Cytoplasmic
General function: phosphorelay signal transduction system, regulation of transcription, DNA-templated
Specific function: DNA binding, sequence-specific DNA binding transcription factor activity

## Gene Ontology
Function: DNA binding; sequence-specific DNA binding transcription factor activity
Process: phosphorelay signal transduction system; regulation of transcription, DNA-templated